COG6 (Homo sapiens): relations recorded in Comparative Toxicogenomics Database
This database curates links between chemicals and genes. Its gene-to-gene pairs are inferred by rule, often only because both genes are linked to the same chemical, so the cited papers may not show a direct effect.

COG6 has its state changed by AQP7 [PMID 11972053, 32406909]; AQP9 [PMID 11972053, 19341753, 32406909]; AS3MT [PMID 28537708, 32406909]; CTSL [PMID 23968587, 32406909]; GSTO1 [PMID 16930657, 32406909]; PNP [PMID 12928150, 19248796, 32406909]; SLCO1B1 [PMID 16479312, 32406909].
COG6 is affected by (-)-epigallocatechin 3-gallate [PMID 22079256]; 2,2',4,4'-Tetrabromodiphenyl ether [PMID 31675489]; 2,3,7,8-tetrachlorodibenzodioxine [PMID 17101203]; 2,4-dibromophenyl 2,4,6-tribromophenyl ether [PMID 31675489]; 3,3',5,5'-tetrabromobisphenol A [PMID 31675489]; Delta(9)-tetrahydrocannabinol [PMID 29691375]; Lactic Acid [PMID 30851411]; N(alpha)-methyl-L-tryptophan [PMID 31054353]; Resveratrol [PMID 23557933]; aristolochic acid A [PMID 33212167]; arsenite(3-) [PMID 32406909]; benzo[a]pyrene diol epoxide I [PMID 26238291]; bisphenol A [PMID 31601247]; cisplatin [PMID 27594783]; copper(II) sulfate [PMID 19549813]; coumestrol [PMID 19167446]; cyclosporin A [PMID 20106945]; dicrotophos [PMID 28302478]; hydrogen peroxide [PMID 18951874, 20044591]; methyl methanesulfonate [PMID 23649840]; paracetamol [PMID 21420995]; potassium chromate [PMID 22079256]; quercetin [PMID 21632981]; thapsigargin [PMID 22378314]; tunicamycin [PMID 22378314].
COG6 is in a complex with G3BP1.